3,3'-dimethylquercetin (cpd34834) in ModelSEED biochemistry

formula C17H13O7, charge -1, mass 330.293; SMILES COc1cc(-c2oc3cc([O-])cc(O)c3c(=O)c2OC)ccc1O; InChIKey FMEHGPQTMOPUGM-UHFFFAOYSA-M

Synonyms: quercetin 3,3'-dimethyl ether

MetaCyc CPD-14946

Formed in:
- S-Adenosyl-L-methionine + 3-O-Methylquercetin <=> S-Adenosyl-homocysteine + 2 H+ + 3,3'-dimethylquercetin (rxn42624)
- S-Adenosyl-L-methionine + Isorhamnetin <=> S-Adenosyl-homocysteine + H+ + 3,3'-dimethylquercetin (rxn42713)